Pathway: tricarboxylic acid cycle
Organism: Halalkalibacterium halodurans (strain ATCC BAA-125 / DSM 18197 / FERM 7344 / JCM 9153 / C-125) (Bacillus halodurans)

Class: Carbohydrate metabolism

Sub-pathway: (S)-malate from fumarate
Step 1 of 1: Fumarate hydratase class II, gene fumC (BH1445), UniProt Q9KCX4, EC 4.2.1.2
  (S)-malate = fumarate + H2O [RHEA:12460]
  Location: Cytoplasm
  Evidence for the pathway: by sequence model

Sub-pathway: oxaloacetate from (S)-malate (quinone route)
Step 1 of 1: Probable malate:quinone oxidoreductase, gene mqo (BH3960), UniProt Q9Z9Q7, EC 1.1.5.4
  (S)-malate + a quinone = a quinol + oxaloacetate [RHEA:46012]
  Cofactors: FAD
  Evidence for the pathway: by sequence model

Sub-pathway: succinate from succinyl-CoA (ligase route)
Step 1 of 1: Succinate--CoA ligase [ADP-forming] subunit beta, gene sucC (BH2470), UniProt Q9KA20, EC 6.2.1.5
  succinyl-CoA + ADP + phosphate => succinate + ATP + CoA [RHEA:17661]
  succinyl-CoA + GDP + phosphate => GTP + succinate + CoA [RHEA:22120]
  Cofactors: Mg(2+)
  Evidence for the pathway: by sequence model
